Curated chemical-gene interactions, Comparative Toxicogenomics Database
Organism: Mus musculus

The compound results in decreased activity of protein:
- Ache (PMID 17503400)
- Pnpla6 (PMID 8486913)

The compound binds to protein:
- Trf (PMID 18930948)

Interactions in context:
- [1-(4-hydroxyiminomethylpyridinium)-3-(carbamoylpyridinium) propane dibromide co-treated with Atropine] inhibits the reaction [the compound results in decreased activity of ACHE protein] (PMID 31794810)
- [[1-(4-hydroxyiminomethylpyridinium)-3-(carbamoylpyridinium) propane dibromide co-treated with cucurbit(7)uril] co-treated with Atropine] inhibits the reaction [the compound results in decreased activity of ACHE protein] (PMID 31794810)
- asoxime chloride inhibits the reaction [the compound results in decreased activity of ACHE protein] (PMID 33517499)
- Atropine inhibits the reaction [the compound results in decreased activity of ACHE protein] (PMID 31794810)
- the compound binds to and results in increased phosphorylation of and results in decreased activity of ACHE protein (PMID 17402711)
- [the compound co-treated with 2-(2-cresyl)-4H-1-3-2-benzodioxaphosphorin-2-oxide] results in decreased activity of ACHE protein (PMID 23692952)
- 8-Hydroxy-2-(di-n-propylamino)tetralin inhibits the reaction [[the compound co-treated with 2-(2-cresyl)-4H-1-3-2-benzodioxaphosphorin-2-oxide] results in increased expression of GFAP protein] (PMID 23692952)
- [the compound co-treated with 2-(2-cresyl)-4H-1-3-2-benzodioxaphosphorin-2-oxide] results in increased expression of GFAP protein (PMID 23692952)
- 8-Hydroxy-2-(di-n-propylamino)tetralin inhibits the reaction [[the compound co-treated with 2-(2-cresyl)-4H-1-3-2-benzodioxaphosphorin-2-oxide] results in increased expression of IL1B protein] (PMID 23692952)
- [the compound co-treated with 2-(2-cresyl)-4H-1-3-2-benzodioxaphosphorin-2-oxide] results in increased expression of IL1B protein (PMID 23692952)
- RGN protein results in increased hydrolysis of the compound (PMID 20176006)

Effects on cell and tissue processes:
- the compound results in decreased adult locomotory behavior (PMID 17503400)

Compound: Sarin (MeSH D012524)
